18-carboxy candicinolide (cpd35120) in ModelSEED biochemistry

formula C53H72NO14, charge -1, mass 947.15; SMILES CC1/C=C/C=C/C=C/C=C/C=C/C=CC=CC(O)CC2OC(O)(CC(O)CC(O)CCCC(=O)CCCC(=O)CC(=O)OC1C(C)CC(C)C(O)CC(=O)c1ccc(N)cc1)CC(O)C2C(=O)[O-]; InChIKey ITSANPHVODIHLR-YERMFOBOSA-M

MetaCyc CPD-17210

Formed in:
- 3 O2 + 5 H+ + 6 Reduced-ferredoxins + candicinolide <=> 4 H2O + 6 Oxidized-ferredoxins + 18-carboxy candicinolide (rxn46047)
- O2 + H+ + 2 Reduced-ferredoxins + 18-oxo candicinolide <=> H2O + 2 Oxidized-ferredoxins + 18-carboxy candicinolide (rxn47758)
Consumed in:
- O2 + Donor-H2 + 18-carboxy candicinolide <=> H2O + Acceptor + demycosaminyl-candicidin D (rxn40840)